microRNA: hsa-miR-338-3p
Species: Homo sapiens
Database: miRTarBase
Content: experimentally tested microRNA to target interactions; genes are those of the organism named

Repressed targets with strong evidence (37):
- HIPK3 (homeodomain interacting protein kinase 3): Luciferase reporter assay, qRT-PCR; PMID 33105143
- TAFAZZIN (tafazzin, phospholipid-lysophospholipid transacylase): Luciferase reporter assay, qRT-PCR, Western blot; PMID 26315112
- ZBTB18 (zinc finger and BTB domain containing 18): qRT-PCR, Western blot (site CAAAUGGAAAAUUUCUGAAAUGCUGGA, GAAAACUCCAUUGUGUGUUGCUGGA); qRT-PCR, Western blot, Other, PAR-CLIP; PMID 18684991, 20371350
- MACC1 (MET transcriptional regulator MACC1): Immunohistochemistry, In situ hybridization, Luciferase reporter assay, qRT-PCR, Western blot (site UUUGGUAUGCUGGc, UUUGGUAUGCCACc); Luciferase reporter assay, qRT-PCR, Western blot (site GAUAUUUGGUAUGCUGGC); Luciferase reporter assay, qRT-PCR, Western blot (site GATATTTGGTAUGCUGGCAAUG); PMID 25945841, 26936749, 27694002
- CDH2 (cadherin 2): Immunofluorescence, Immunohistochemistry, Luciferase reporter assay, qRT-PCR, Western blot; PMID 27331410
- SMO (smoothened, frizzled class receptor): Luciferase reporter assay, qRT-PCR, Western blot, Western blot;qRT-PCR (site CAGCAGGAAGCCAUAGAUGCUGG); Western blot (site CAGCAGGAAGCCAUAGUGCUGG); Luciferase reporter assay, qRT-PCR, Western blot; PMID 21671467, 23599646, 24277750
- IRS2 (insulin receptor substrate 2): Luciferase reporter assay, qRT-PCR, Western blot (site UGCUGG); PMID 28123847
- UBE2Q1 (ubiquitin conjugating enzyme E2 Q1): qRT-PCR, Western blot (site CAACCAACCACCUUGCUGGA, AUAAAAGAAACUUUCGAGCCUCCUUAUAUUGCUGGA); PMID 18684991
- GLS (glutaminase): Luciferase reporter assay, Western blotting, qRT-PCR (site gUuCUCAAUCUUGGGUGCUGGa); PMID 36050752
- MMP2 (matrix metallopeptidase 2): Western blot;qRT-PCR, luciferasereporterassay; PMID 33817311
- ZEB2 (zinc finger E-box binding homeobox 2): Immunohistochemistry, In situ hybridization, Luciferase reporter assay, qRT-PCR, Western blot (site uuugAAAAUGACCAUGCUCGa, uuugAAAAUGACCUACGAGCa); PMID 25945841
- PKLR (pyruvate kinase L/R): Luciferase reporter assay, Microarray, qRT-PCR, Western blot; PMID 26082033
- NEAT1 (nuclear paraspeckle assembly transcript 1): Luciferase reporter assay, Western blotting, qRT-PCR, Immunoprecipitaion (IP), Immunofluorescence (site AAUAGUAAGUUGUUAGUGUUGGU); PMID 38472205
- ARFIP2 (ARF interacting protein 2): Luciferase reporter assay, Western blotting, Immunoprecipitaion (IP), qRT-PCR (site GGUGGCUCGGGGCAUUGCUGGA); PMID 33837886
- MAP1A (microtubule associated protein 1A): qRT-PCR, Western blot (site GGCGAGCCAAGCCGGGCUGUGCUGGA, GCUGUGCUGGA); PMID 18684991
- IGF1R (insulin like growth factor 1 receptor): Luciferase reporter assay, Western blotting, qRT-PCR; PMID 32945416
- NOVA1 (NOVA alternative splicing regulator 1): qRT-PCR, Western blot (site GAAAUAAUGCUGCAUGCUGG, UGGACAAAAAUAAAAUGCUGG); PMID 18684991
- ITGB3 (integrin subunit beta 3): Luciferase reporter assay, qRT-PCR, Western blot; PMID 27431198
- RUNX1 (RUNX family transcription factor 1): Luciferase reporter assay, Western blotting, Microarray, qRT-PCR, Flow cytometry (site GUCUGACCUGCAAAAAUGCUGGA); PMID 32386260
- PKM (pyruvate kinase M1/2): Luciferase reporter assay, qRT-PCR, Western blot; PMID 27508048
- ADAM17 (ADAM metallopeptidase domain 17): Luciferase reporter assay, qRT-PCR, Western blot (site 5'GAAGUGACUUAGCAGAUGCUGGU3', 5'GAAGUGACUUAGCAGAACCAGCU3'); PMID 26617808
- SSX2IP (SSX family member 2 interacting protein): Immunohistochemistry, Luciferase reporter assay, qRT-PCR, Western blot (site CACCCUAAUCUCAGAAUGCUGGA, CACCCUAAAUCUCAGAUUCCAGCA); PMID 23826132
- HIF1A (hypoxia inducible factor 1 subunit alpha): Immunocytochemistry, Luciferase reporter assay, qRT-PCR, Western blot; PMID 26260688
- CCND1 (cyclin D1): Luciferase reporter assay (site uucccugcgccugugaugcuggg); Luciferase reporter assay; PMID 22942717, 22912826
- PREX2 (phosphatidylinositol-3,4,5-trisphosphate dependent Rac exchange factor 2): Immunofluorescence, Microarray, Western blot; Immunohistochemistry, Luciferase reporter assay, qRT-PCR, Western blot (site AGACAAACUACAUGCUGGC); PMID 24140344, 24375644
- PLA2G4B (phospholipase A2 group IVB): Immunoblot, Immunocytochemistry, Luciferase reporter assay, Microarray, qRT-PCR (site TCCCCAGCGCTGTGATGTTGGG); PMID 18991333
- KDR (kinase insert domain receptor): Immunoprecipitaion (IP), Luciferase reporter assay, qRT-PCR, Western blotting (site UACCAUAGUGUGAAAUGCUGGG); PMID 33837886
- NKX2-1 (NK2 homeobox 1): Luciferase reporter assay, Western blotting (site AAAAAACCACAAAGGCCAACUGCUGGACGUC); PMID 32965722
- DAB2IP (DAB2 interacting protein): qRT-PCR, Western blot (site AACAAAAGCCCCGCUUGCUCGCUUGCUGGA, ACAGAGGCCCCACCUGAAGGUGGAUGUGCUGGA); PMID 18684991
- AKR1C1 (aldo-keto reductase family 1 member C1): Luciferase reporter assay, Western blotting, qRT-PCR, Immunoprecipitaion (IP), Immunofluorescence (site AAUAGUAAGUUGUUAGUGUUGGU); PMID 38472205
- RPS23 (ribosomal protein S23): Luciferase reporter assay, Western blotting, qRT-PCR (site ugAUGAAGUUCUGGUUGCUGGa); PMID 36562844
- MMP9 (matrix metallopeptidase 9): Western blot;qRT-PCR; PMID 21671467
- BANCR (BRAF-activated non-protein coding RNA): Luciferase reporter assay, Western blotting, qRT-PCR; PMID 32945416
- NR2F1-AS1 (NR2F1 regulatory antisense RNA 1): Luciferase reporter assay, Western blotting, qRT-PCR; PMID 32548873
- RUNX2 (RUNX family transcription factor 2): Luciferase reporter assay, Western blotting, qRT-PCR, Immunofluorescence, Flow cytometry, ELISA (site CUUUAUCAGCAUGAAAUGCUGGA); PMID 36572886
- NRP1 (neuropilin 1): Immunohistochemistry, Luciferase reporter assay, qRT-PCR, Western blot (site uugaAUAAUCAGAUGCUGGu, gaGCGAAAAUCCAAGAUGCUGGc); Immunohistochemistry, Luciferase reporter assay, qRT-PCR, Western blot, microarray; PMID 24736504, 33262463
- SOX4 (SRY-box transcription factor 4): Luciferase reporter assay, Western blot (site CGCAACUCAAAUCUGUGCUGGAC); PMID 26252944

Weak evidence from HITS-CLIP, PMID 19536157 (15):
- BTBD9 (BTB domain containing 9)
- C8A (complement C8 alpha chain)
- FAM131B (family with sequence similarity 131 member B)
- FUT4 (fucosyltransferase 4)
- GPR132 (G protein-coupled receptor 132)
- GPR146 (G protein-coupled receptor 146)
- MRPL45 (mitochondrial ribosomal protein L45)
- MVK (mevalonate kinase)
- SDHAF2 (succinate dehydrogenase complex assembly factor 2)
- SHROOM3 (shroom family member 3)
- STK25 (serine/threonine kinase 25)
- TOM1 (target of myb1 membrane trafficking protein)
- VHLL (VHL like)
- VMA12 (vacuolar ATPase assembly factor VMA12)
- ZBTB39 (zinc finger and BTB domain containing 39)

Weak evidence from HITS-CLIP, PMID 21572407 (1):
PCDH7

Weak evidence from HITS-CLIP, PMID 23313552 (7):
RPP25, ACOT9, ZNF208, ACVR1, H2BC11, SCIMP, MTMR12

Weak evidence from HITS-CLIP, PMID 23824327 (39):
- LRRC47 (leucine rich repeat containing 47)
- RLIM (ring finger protein, LIM domain interacting)
- C1QTNF6 (C1q and TNF related 6)
- ID3 (inhibitor of DNA binding 3)
- XRCC2 (X-ray repair cross complementing 2)
- SLFN12L (schlafen family member 12 like)
- DNAJB2 (DnaJ heat shock protein family (Hsp40) member B2)
- HRH1 (histamine receptor H1)
- MYLK4 (myosin light chain kinase family member 4)
- POLR2J3 (RNA polymerase II subunit J3)
- RFTN2 (raftlin family member 2)
- MYH9 (myosin heavy chain 9)
- SCML2 (Scm polycomb group protein like 2)
- ATAT1 (alpha tubulin acetyltransferase 1)
- ALG9 (ALG9 alpha-1,2-mannosyltransferase)
- EMC2 (ER membrane protein complex subunit 2)
- EIF4EBP2 (eukaryotic translation initiation factor 4E binding protein 2)
- SGTB (small glutamine rich tetratricopeptide repeat co-chaperone beta)
- WDR55 (WD repeat domain 55)
- CATSPER4 (cation channel sperm associated 4)
- TENM3 (teneurin transmembrane protein 3)
- SSR3 (signal sequence receptor subunit 3)
- CCDC9B (coiled-coil domain containing 9B)
- ZFP91 (ZFP91 zinc finger protein, atypical E3 ubiquitin ligase)
- ZNF582 (zinc finger protein 582)
- PHF7 (PHD finger protein 7)
- NUP43 (nucleoporin 43)
- PHF3 (PHD finger protein 3)
- ARL4C (ARF like GTPase 4C)
- SLC25A34 (solute carrier family 25 member 34)
- DSEL (dermatan sulfate epimerase like)
- RSRC1 (arginine and serine rich coiled-coil 1)
- RNF217 (ring finger protein 217)
- GRIK3 (glutamate ionotropic receptor kainate type subunit 3)
- TET3 (tet methylcytosine dioxygenase 3)
- ZKSCAN3 (zinc finger with KRAB and SCAN domains 3)
- RNF8 (ring finger protein 8)
- UPK3BL1 (uroplakin 3B like 1)
- WNT9A (Wnt family member 9A)

Weak evidence from HITS-CLIP, PMID 24906430 (1):
- GPRC5A (G protein-coupled receptor class C group 5 member A)

Weak evidence from HITS-CLIP, PMID 27418678 (1):
LCOR

Weak evidence from PAR-CLIP, PMID 20371350 (3):
- ZWINT (ZW10 interacting kinetochore protein)
- PCARE (photoreceptor cilium actin regulator)
- ZDHHC18 (zDHHC palmitoyltransferase 18)

Weak evidence from PAR-CLIP, PMID 21572407 (3):
ANAPC13, SALL1, ZNF566

Weak evidence from PAR-CLIP, PMID 22012620 (15):
ADCY7 B3GAT2 BEST3 CCDC14 FJX1 KIAA1210 KIFC1 MID1 MIER1 MORF4L1 ORC4 PLXNA2 SLC7A7 TMEM74B ZNF626

Weak evidence from PAR-CLIP, PMID 22291592 (4):
- ARHGEF28 (Rho guanine nucleotide exchange factor 28)
- MATCAP2 (microtubule associated tyrosine carboxypeptidase 2)
- RPL35A (ribosomal protein L35a)
- TAPBP (TAP binding protein)

Weak evidence from PAR-CLIP, PMID 23446348 (5):
- MNX1 (motor neuron and pancreas homeobox 1)
- PLA2G2C (phospholipase A2 group IIC)
- PLEKHA1 (pleckstrin homology domain containing A1)
- ALOX5AP (arachidonate 5-lipoxygenase activating protein)
- GATA6 (GATA binding protein 6)

Weak evidence from PAR-CLIP, PMID 23592263 (7):
- MRPS23 (mitochondrial ribosomal protein S23)
- CDC42SE1 (CDC42 small effector 1)
- PFAS (phosphoribosylformylglycinamidine synthase)
- C9orf78 (chromosome 9 open reading frame 78)
- HES4 (hes family bHLH transcription factor 4)
- FOS (Fos proto-oncogene, AP-1 transcription factor subunit)
- NCS1 (neuronal calcium sensor 1)

Weak evidence from PAR-CLIP, PMID 23708386 (1):
- TRADD (TNFRSF1A associated via death domain)

Weak evidence from PAR-CLIP, PMID 24398324 (1):
LRIG2

Weak evidence from PAR-CLIP, PMID 26701625 (9):
CAPN5, GRK2, LMNB2, MAK, MSN, SLC7A5, TRAF7, VPS52, ZBTB7B

Weak evidence from PAR-CLIP, PMID 27292025 (5):
CRPPA, KIAA0513, NLRP9, RPL41, SCARA3
